A drug

Properties:
  Formula: C12H11I3N2O4. C7H17NO5
  Exact mass: 822.8960
  Mol weight: 823.15

Efficacy:
  Diagnostic aid (radiopaque medium)

Interactions:
  DDI search

Name of this drug: Iodamide meglumine (USAN)
KEGG drug D01979
Also called: Renovue-65 (TN)

Classification:
  Anatomical Therapeutic Chemical (ATC) classification > V VARIOUS > V08 CONTRAST MEDIA > V08A X-RAY CONTRAST MEDIA, IODINATED > V08AA Watersoluble, nephrotropic, high osmolar X-ray contrast media > V08AA03 Iodamide

Comment:
  ATC code: V08AA03
  Chemical structure group: DG01174

Cross-references:
  CAS: 18656-21-8
  PubChem: 7849041
  LigandBox: D01979
  NIKKAJI: J231.155K
